# 2-oxoisovalerate dehydrogenase E1 component
KEGG ortholog K11381
Symbol: bkdA
EC: 1.2.4.4

[Reactions catalysed]
* 3-Methyl-2-oxobutanoic acid + CoA + NAD+ <=> 2-Methylpropanoyl-CoA + CO2 + NADH + H+ (R01210)
* 4-Methyl-2-oxopentanoate + CoA + NAD+ <=> 3-Methylbutanoyl-CoA + CO2 + NADH + H+ (R01651)
* 3-Methyl-2-oxobutanoic acid + Enzyme N6-(lipoyl)lysine <=> [Dihydrolipoyllysine-residue (2-methylpropanoyl)transferase] S-(2-methylpropanoyl)dihydrolipoyllysine + CO2 (R01701)
* 4-Methyl-2-oxopentanoate + Enzyme N6-(lipoyl)lysine <=> [Dihydrolipoyllysine-residue (2-methylpropanoyl)transferase] S-(3-methylbutanoyl)dihydrolipoyllysine + CO2 (R01702)
* (S)-3-Methyl-2-oxopentanoic acid + CoA + NAD+ <=> (S)-2-Methylbutanoyl-CoA + CO2 + NADH + H+ (R03171)
* (S)-3-Methyl-2-oxopentanoic acid + Enzyme N6-(lipoyl)lysine <=> [Dihydrolipoyllysine-residue (2-methylpropanoyl)transferase] S-(2-methylbutanoyl)dihydrolipoyllysine + CO2 (R04225)
* 3-Methyl-2-oxobutanoic acid + Thiamin diphosphate <=> 2-Methyl-1-hydroxypropyl-ThPP + CO2 (R07599)
* 2-Methyl-1-hydroxypropyl-ThPP + Enzyme N6-(lipoyl)lysine <=> [Dihydrolipoyllysine-residue (2-methylpropanoyl)transferase] S-(2-methylpropanoyl)dihydrolipoyllysine + Thiamin diphosphate (R07600)
* 4-Methyl-2-oxopentanoate + Thiamin diphosphate <=> 3-Methyl-1-hydroxybutyl-ThPP + CO2 (R07601)
* 3-Methyl-1-hydroxybutyl-ThPP + Enzyme N6-(lipoyl)lysine <=> [Dihydrolipoyllysine-residue (2-methylpropanoyl)transferase] S-(3-methylbutanoyl)dihydrolipoyllysine + Thiamin diphosphate (R07602)
* (S)-3-Methyl-2-oxopentanoic acid + Thiamin diphosphate <=> 2-Methyl-1-hydroxybutyl-ThPP + CO2 (R07603)
* 2-Methyl-1-hydroxybutyl-ThPP + Enzyme N6-(lipoyl)lysine <=> [Dihydrolipoyllysine-residue (2-methylpropanoyl)transferase] S-(2-methylbutanoyl)dihydrolipoyllysine + Thiamin diphosphate (R07604)
* 2-Oxobutanoate + Thiamin diphosphate <=> 2-(alpha-Hydroxypropyl)thiamine diphosphate + CO2 (R10996)
* 2-(alpha-Hydroxypropyl)thiamine diphosphate + Enzyme N6-(lipoyl)lysine <=> Enzyme N6-(S-propyldihydrolipoyl)lysine + Thiamin diphosphate (R10997)

[Pathways]
* Valine, leucine and isoleucine degradation (map00280)
* Propanoate metabolism (map00640)
* Lipoic acid metabolism (map00785)
* Metabolic pathways (map01100)
* Biosynthesis of secondary metabolites (map01110)
* 2-Oxocarboxylic acid metabolism (map01210)

[Modules]
* Leucine degradation, leucine => acetoacetate + acetyl-CoA (M00036)

[Functional classification]
* Enzymes > 1. Oxidoreductases > 1.2  Acting on the aldehyde or oxo group of donors > 1.2.4  With a disulfide as acceptor > 1.2.4.4  3-methyl-2-oxobutanoate dehydrogenase (2-methylpropanoyl-transferring)
* Enzymes of 2-oxocarboxylic acid metabolism [br01601.html] > 2-Oxoacid oxidizing enzymes

[Cross-references]
* GO: 0003863
